Curated chemical-gene interactions, Comparative Toxicogenomics Database
Organism: Homo sapiens

The compound results in increased expression of mRNA:
- CYP11A1, CYP11B2, CYP17A1, CYP19A1, CYP21A2, HMGCR, HSD17B1, HSD17B4, HSD3B2, STAR (PMID 17447562)

Compound: 3,3',4,4',5,5'-hexabromobiphenyl (MeSH C032790)
